Text mining of the figure suggests these Homo sapiens genes: IRS1, GSK3B, CTNNB1, APC
Text mining of the figure suggests these Mus musculus genes: Irs1, Ctnnb1, Apc, Myc

Caption: Niclosamide down-regulates the expression of Dishevelled-2 and inhibits the stabilization of β-catenin. Niclosamide also inhibits Notch signaling pathway and mTORC1. LRP, low-density lipoprotein-related protein receptor; IRS1, insulin receptor substrate 1; RTK, receptor tyrosine kinase.
Paper: Niclosamide, an old antihelminthic agent, demonstrates antitumor activity by blocking multiple signaling pathways of cancer stem cells. Jing-Xuan Pan, et al. Chin J Cancer. 2012 Apr;31(4):178-184. PMC3777479, F2
Pathway figure: Niclosamide targets the Wnt/Beta-catenin, Notch, and mTORC1 pathways
